Source: MetaCyc pathway diagram

Processes:
1. phosphoenolpyruvate + UDP-N-acetyl-α-D-glucosamine => phosphate + UDP-N-acetyl-α-D-glucosamine-enolpyruvate
   catalysed by: MurZ (inhibited by fosfomycin); MurA (inhibited by fosfomycin); MurA; MurA (inhibited by bromoacetate, fosfomycin, UDP-N-acetyl-α-D-muramate, UDP-N-acetyl-α-D-glucosamine 3'-phosphate)
2. H+ + NADPH + UDP-N-acetyl-α-D-glucosamine-enolpyruvate => NADP+ + UDP-N-acetyl-α-D-muramate
   catalysed by: MurB
3. UDP-N-acetyl-α-D-muramate + ala + ATP => ADP + H+ + phosphate + UDP-N-acetyl-α-D-muramoyl-L-alanine
   catalysed by: MurC; MurC (needs or is activated by Mg2+, Mn2+) (inhibited by β-fluoro-L-alanine, 3-nitrilo-L-alanine, 3-chloro-L-alanine)
4. glu <=> D-glt
   catalysed by: MurI (inhibited by 3-chloro-D-alanine); MurI (needs or is activated by UDP-N-acetyl-α-D-muramoyl-L-alanine); MurI
5. ATP + D-glt + UDP-N-acetyl-α-D-muramoyl-L-alanine => UDP-N-acetyl-α-D-muramoyl-L-alanyl-D-glutamate + phosphate + H+ + ADP
   catalysed by: MurD (needs or is activated by Mn2+, Co2+, Mg2+); MurD (needs or is activated by K+, Mg2+) (inhibited by DDP-N-acetylmuramoyl-L-alanyl-D-glutamate, UDP-N-acetyl-α-D-muramoyl-L-alanyl-D-glutamate, phosphate); MurD
6. UDP-N-acetyl-α-D-muramoyl-L-alanyl-D-glutamate + lys + ATP => phosphate + H+ + ADP + UDP-N-acetyl-α-D-muramoyl-L-alanyl-γ-D-glutamyl-L-lysine
   catalysed by: MurE
7. ATP + 2 D-ala => D-alanyl-D-alanine + ADP + phosphate + H+
   catalysed by: Ddl (needs or is activated by K+) (inhibited by D-cycloserine); Ddl (inhibited by D-cycloserine); DdlB (inhibited by an aminoalkylphosphinate, D-cycloserine, D-alanyl-D-alanine); DdlA (inhibited by an aminoalkylphosphinate, D-alanyl-D-alanine, D-cycloserine)
8. ATP + D-alanyl-D-alanine + UDP-N-acetyl-α-D-muramoyl-L-alanyl-γ-D-glutamyl-L-lysine => H+ + ADP + phosphate + UDP-N-acetyl-α-D-muramoyl-L-alanyl-γ-D-glutamyl-L-lysyl-D-alanyl-D-alanine
   catalysed by: MurF
9. di-trans,octa-cis-undecaprenyl phosphate + UDP-N-acetyl-α-D-muramoyl-L-alanyl-γ-D-glutamyl-L-lysyl-D-alanyl-D-alanine <=> UMP + undecaprenyl-diphospho-N-acetylmuramoyl-L-alanyl-γ-D-glutamyl-L-lysyl- D-alanyl-D-alanine
   catalysed by: MraY [plasma membrane] (inhibited by a tunicamycin [plasma membrane])
10. UDP-N-acetyl-α-D-glucosamine + undecaprenyl-diphospho-N-acetylmuramoyl-L-alanyl-γ-D-glutamyl-L-lysyl- D-alanyl-D-alanine => UDP + ditrans,octacis-undecaprenyldiphospho-N-acetyl-(N-acetyl-β-D-glucosaminyl)muramoyl-L-alanyl-γ-D-glutamyl-L-lysyl-D-alanyl-D-alanine + H+
   catalysed by: MurG [plasma membrane]
11. ammonium + ditrans,octacis-undecaprenyldiphospho-N-acetyl-(N-acetyl-β-D-glucosaminyl)muramoyl-L-alanyl-γ-D-glutamyl-L-lysyl-D-alanyl-D-alanine => H2O + ditrans,octacis-undecaprenyldiphospho-N-acetyl-(N-acetylglucosaminyl)muramoyl-L-alanyl-γ-D-isoglutaminyl-L-lysyl-D-alanyl-D-alanine
   catalysed by: peptidoglycan glutamate amidase
12. ditrans,octacis-undecaprenyldiphospho-N-acetyl-(N-acetylglucosaminyl)muramoyl-L-alanyl-γ-D-isoglutaminyl-L-lysyl-D-alanyl-D-alanine + ATP + D-aspartate => H+ + phosphate + ditrans,octacis-undecaprenyldiphospho-N-acetyl-(N-acetylglucosaminyl)muramoyl-L-alanyl-γ-D-isoglutaminyl-N-(β-D-asparatyl)-L-lysyl-D-alanyl-D-alanine + ADP
   catalysed by: AslA
13. ditrans,octacis-undecaprenyldiphospho-N-acetyl-(N-acetylglucosaminyl)muramoyl-L-alanyl-γ-D-isoglutaminyl-N-(β-D-asparatyl)-L-lysyl-D-alanyl-D-alanine + ATP + ammonium => H+ + diphosphate + AMP + ditrans,octacis-undecaprenyldiphospho-N-acetyl-(N-acetylglucosaminyl)muramoyl-L-alanyl-γ-D-isoglutaminyl-N-(β-D-asparaginyl)-L-lysyl-D-alanyl-D-alanine
   catalysed by: AsnH
14. a peptidoglycan with (L-alanyl-γ-D-glutamyl-L-lysyl-D-alanyl-D-alanine) pentapeptide + ditrans,octacis-undecaprenyldiphospho-N-acetyl-(N-acetyl-β-D-glucosaminyl)muramoyl-L-alanyl-γ-D-glutamyl-L-lysyl-D-alanyl-D-alanine => di-trans,octa-cis-undecaprenyl diphosphate + a peptidoglycan with (L-alanyl-γ-D-glutamyl-L-lysyl-D-alanyl-D-alanine) pentapeptide
   catalysed by: Mgt; PBP2 D,D-transpeptidase (inhibited by a β-lactam, methicillin)
15. H+ + 2 a peptidoglycan dimer (E. faeciums) => D-ala + a peptidoglycan tetramer with a D,D cross-link (Enterococcus faecium)
   catalysed by: PBP5 D,D-transpeptidase
16. 2 ditrans,octacis-undecaprenyldiphospho-N-acetyl-(N-acetylglucosaminyl)muramoyl-L-alanyl-γ-D-isoglutaminyl-N-(β-D-asparaginyl)-L-lysyl-D-alanyl-D-alanine => a peptidoglycan dimer (E. faeciums) + di-trans,octa-cis-undecaprenyl diphosphate + H+

Pathway name: peptidoglycan biosynthesis IV (Enterococcus faecium)

Identifier: PWY-6471
